A compound

[Properties]
* Formula: C10H11ClN4
* Exact mass: 222.0672
* Mol weight: 222.67

[Classification]
* Pesticides > Pesticides > Insecticides > Neonicotinoid insecticides

This compound is Acetamiprid.
KEGG compound C18507

[Cross-references]
* CAS: 135410-20-7
* PubChem: 124489181
